Target: 5-HT2C receptor
Class: G protein-coupled receptor
Family: 5-Hydroxytryptamine receptors
Genes: human HTR2C; mouse Htr2c; rat Htr2c

Ligands:
- Endogenous: 5-hydroxytryptamine (agonist, full agonist; pKi 6.7-7.9; rat; PMID 11104741, 9282936)
- Endogenous: 5-hydroxytryptamine (agonist, full agonist; pKi 6.8-8.6; human; PMID 15322733, 12954071, 10217294, 10611640, 14709324)
- Approved drug: aripiprazole (agonist, partial agonist; pKi 7.6; human; PMID 12629531)
- Approved drug: bromocriptine (agonist, partial agonist; pKi 6.1; human; PMID 12388666)
- Approved drug: cabergoline (agonist, full agonist; pKi 6.2; human; PMID 12388666)
- Approved drug: ergotamine (agonist, partial agonist; pKi 7.9; rat; PMID 11104741)
- Approved drug: ergotamine (agonist, partial agonist; pKi 8.7; human; PMID 15322733)
- Approved drug: lisuride (agonist, partial agonist; pKi 7.9-8.3; human; PMID 12388666, 10217294, 10611640)
- Approved drug: lorcaserin (agonist, selective; pIC50 8.2; human)
- Approved drug: lorcaserin (agonist, full agonist, selective; pKi 7.8; human; PMID 18252809)
- Approved drug: lorcaserin (agonist, full agonist, selective; pEC50 8.1; human; PMID 18252809)
- Approved drug: methylergonovine (agonist, full agonist; pKi 8.3; human; PMID 15322733)
- Approved drug: methylergonovine (agonist, full agonist; pKi 7.9; rat; PMID 11104741)
- Approved drug: methysergide (agonist, partial agonist; pKi 8.7; rat; PMID 11104741)
- Approved drug: oxymetazoline (agonist, full agonist; pKi 6.3-6.8; human; PMID 10217294)
- Approved drug: pergolide (agonist, partial agonist; pKi 6.5; human; PMID 12388666)
- Approved drug: agomelatine (antagonist; pKi 6.2; human; PMID 12750432)
- Approved drug: amitriptyline (antagonist; pKi 8.1; rat; PMID 10379421)
- Approved drug: amoxapine (antagonist; pKi 8.7; rat; PMID 8876023)
- Approved drug: apomorphine (antagonist; pKi 7.0; human; PMID 12388666)
- Approved drug: chlorpromazine (antagonist; pKi 7.6-8.2; human; PMID 12629531, 10991983)
- Approved drug: clozapine (antagonist, inverse agonist; pKi 7.4-8.7; human; PMID 9732398, 15322733, 12629531, 15102927, 10991983, 10217294)
- Approved drug: duloxetine (antagonist; pKi 6.0; human; PMID 11750180)
- Approved drug: fluoxetine (antagonist; pKi 7.3; rat; PMID 11104741)
- Approved drug: ketanserin (antagonist; pKi 6.8-7.5; human; PMID 15322733, 8845011, 12738034, 10217294)
- Approved drug: loxapine (antagonist, inverse agonist; pKi 7.8-8.0; human; PMID 12629531, 10991983)
- Approved drug: mesoridazine (antagonist; pKi 6.4; human; PMID 15357957)
- Approved drug: methysergide (antagonist; pKi 9.3; rat; PMID 9282936)
- Approved drug: methysergide (antagonist; pKi 8.6-9.1; human; PMID 15322733, 10611640)
- Approved drug: mianserin (antagonist; pKi 8.8-9.4; rat; PMID 8876023, 9282936)
- Approved drug: mianserin (antagonist, inverse agonist; pKi 8.3-9.2; human; PMID 10611634, 15322733, 10217294)
- Approved drug: mirtazapine (antagonist; pKi 7.4; human; PMID 15771415)
- Approved drug: olanzapine (antagonist, inverse agonist; pKi 8.1-8.4; human; PMID 12629531, 10991983, 18308814)
- Approved drug: perphenazine (antagonist; pKi 6.9; human; PMID 12629531)
- Approved drug: risperidone (antagonist, inverse agonist; pKi 7.5-7.6; human; PMID 12629531, 10991983)
- Approved drug: sarpogrelate (antagonist; pKi 7.4; human; PMID 12738034)
- Approved drug: sertindole (antagonist, inverse agonist; pKi 9.0-9.2; human; PMID 12629531, 10991983)
- Approved drug: terguride (antagonist; pKi 7.3; human; PMID 12388666)
- Approved drug: thioridazine (antagonist; pKi 7.2-7.3; human; PMID 12629531, 10991983)
- Approved drug: trazodone (antagonist; pKi 6.4-6.7; rat; PMID 11104741, 8876023)
- Approved drug: trazodone (antagonist; pKi 6.6; human; PMID 15322733)
- Approved drug: trifluoperazine (antagonist; pKi 6.4; human; PMID 12629531)
- Approved drug: xanomeline (antagonist; pKi 7.4; human; PMID 9884068)
- Approved drug: ziprasidone (antagonist, inverse agonist; pKi 7.9-9.0; human; PMID 12629531, 10991983, 18308814)
- Approved drug: zotepine (antagonist, inverse agonist; pKi 8.6; human; PMID 10991983)
- α-methyl-5-HT (agonist, full agonist; pKi 6.9-8.6; human; PMID 15322733, 10217294)
- (+)-DOI (agonist, full agonist; pKi 8.1; human; PMID 15322733)
- (+)-LSD (agonist, full agonist; pKi 8.2-9.0; human; PMID 15322733, 10217294)
- (R)-DOI (agonist, full agonist; pKi 8.4; human; PMID 12954071)
- (R)-DOI (agonist, full agonist; pKi 7.4-8.7; human; PMID 15322733, 9933142, 10217294)
- 5-CT (agonist, full agonist; pKi 5.2-6.7; human; PMID 15322733, 10611640)
- 5-MeO-DMT (agonist, full agonist; pKi 6.2-7.0; human; PMID 10217294)
- 5-MeOT (agonist, full agonist; pKi 6.3; rat; PMID 9282936)
- 5-MeOT (agonist, full agonist; pKi 6.7-7.8; human; PMID 10611640)
- 8-OH-DPAT (agonist, full agonist; pKi 5.6; human; PMID 15322733)
- m-chlorophenylpiperazine (agonist, partial agonist; pKi 6.5-8.5; human; PMID 15322733, 9933142, 12970106, 10217294, 10611640, 14709324)
- m-chlorophenylpiperazine (agonist, partial agonist; pKi 7.2; rat; PMID 11104741)
- AL-37350A (agonist, full agonist; pKi 8.5; human; PMID 12954071)
- BRL-15572 (agonist, partial agonist; pKi 6.2; human; PMID 9303567)
- BW723C86 (agonist, full agonist; pKi 6.9-7.1; human; PMID 15322733, 12970106)
- CGS-12066 (agonist, full agonist; pKi 5.6; human; PMID 15322733)
- DOI (agonist, full agonist; pKi 7.2-8.6; human; PMID 9933142, 12970106, 10611640)
- GR 127935 (agonist, partial agonist; pKi 7.0; human; PMID 9303567)
- LY344864 (agonist, full agonist; pKi 5.5; human; PMID 9395253)
- Lysergide (agonist, full agonist; pKi 8.2-8.6; human; PMID 10611640)
- MK-212 (agonist, full agonist; pKi 5.6-7.0; human; PMID 15322733, 12970106, 10611640)
- ORG-37684 (agonist, full agonist; pKi 8.1; human; PMID 15322733)
- Org 12962 (agonist, full agonist; pKi 7.8; human; PMID 15322733)
- RU 24969 (agonist, full agonist; pKi 6.8; human; PMID 15322733)
- Ro 60-0175 (agonist, full agonist; pKi 7.7-8.2; human; PMID 15322733, 14709324)
- S 16924 (agonist, full agonist; pKi 7.7; human; PMID 9732398)
- SB 216641 (agonist, partial agonist; pKi 6.8; human; PMID 9303567)
- TFMPP (agonist, full agonist; pKi 6.5-7.8; human; PMID 15322733, 10611640)
- VER-3323 (agonist, full agonist; pKi 8.2; human; PMID 15322733)
- WAY-163909 (agonist, full agonist, selective; pKi 6.7-8.0; human; PMID 15705738)
- YM348 (agonist, full agonist; pKi 9.0; human; PMID 14709324)
- [125I]DOI (agonist, full agonist; pKd 9.1; rat; PMID 11101361)
- [125I]DOI (agonist, full agonist; pKd 8.7-9.0; human; PMID 10217294)
- [3H]LSD (agonist; human)
- brolamfetamine (agonist, full agonist; pKi 6.8-8.9; human; PMID 15322733, 9933142, 10611640)
- brolamfetamine (agonist, full agonist; pKi 6.6; rat; PMID 9282936)
- capeserod (agonist, partial agonist; pKi 5.3; human; PMID 12130738)
- psilocybin (agonist; pEC50 7.1; human; PMID 16061378)
- quinpirole (agonist, full agonist; pKi 5.0-5.5; human; PMID 12388666, 15322733)
- quipazine (agonist, full agonist; pKi 5.9-7.3; human; PMID 15322733, 10217294, 10611640)
- tryptamine (agonist, full agonist; pKi 5.6-7.2; human; PMID 15322733, 10611640)
- AC-90179 (antagonist, inverse agonist; pKi 5.5; human; PMID 9395253)
- EGIS-7625 (antagonist; pKi 7.7; human; PMID 15107597)
- FR260010 (antagonist, selective; pKi 9.0; human; PMID 17074317)
- LY334362 (antagonist; pKi 7.0; human; PMID 8845011)
- MPDT (antagonist; pKi 6.2; rat; PMID 10715164)
- RS-102221 (antagonist; pKi 8.4; rat; PMID 9225287)
- RS-102221 (antagonist, selective; pKi 8.3-8.4; human; PMID 15322733, 9225287)
- RS-127445 (antagonist; pKi 6.3; human; PMID 15322733)
- S33084 (antagonist; pKi 7.1; human; PMID 10869410)
- SB 204741 (antagonist; pKi 5.6; human; PMID 15322733)
- SB 206553 (antagonist; pKi 7.8-7.9; human; PMID 15322733, 8821530)
- SB 215505 (antagonist; pKi 7.7; human; PMID 10188965)
- SB 221284 (antagonist; pKi 8.7; human; PMID 15322733)
- SB 224289 (antagonist; pKi 6.2; human; PMID 9776361)
- SB 224289 (antagonist; pKi 5.7; human; PMID 15322733)
- SB 228357 (antagonist; pKi 9.0-9.1; human; PMID 10188965, 10737744)
- SB 242084 (antagonist, selective; pKi 8.2-9.0; human; PMID 15322733, 9225286)
- SB 243213 (antagonist; pEC50 9.0; human; PMID 10737744)
- SDZ SER-082 (antagonist; pKi 8.1; human; PMID 15322733)
- [3H]mesulergine (antagonist, inverse agonist; pKd 8.7-9.3; human; PMID 12738034, 10217294)
- cyamemazine (antagonist; pKi 7.9; human; PMID 12527336)
- glemanserin (antagonist; pKi 6.6; human; PMID 15322733)
- idalopirdine (antagonist; pKi 6.6; human; PMID 24878269)
- mesulergine (antagonist, inverse agonist; pKi 9.2; rat; PMID 9282936)
- mesulergine (antagonist, inverse agonist; pKi 8.7-9.3; human; PMID 12527336, 15322733, 15107597)
- metergoline (antagonist, inverse agonist; pKi 8.8; human; PMID 15322733)
- methiothepin (antagonist, inverse agonist; pKi 8.4; human; PMID 15322733)
- norfluoxetine (antagonist; pKi 6.5; rat; PMID 11104741)
- ritanserin (antagonist; pKi 8.2-9.6; human; PMID 15322733)
- roxindole (antagonist; pKi 6.5; human; PMID 12388666)
- spiperone (antagonist; pKi 5.6-6.2; human; PMID 15322733, 10991983, 10217294)
- spiramide (antagonist; pKi 5.8; human; PMID 15322733)
- tiospirone (antagonist, inverse agonist; pKi 8.3; human; PMID 10991983)
- volinanserin (antagonist; pKi 7.5-7.7; human; PMID 15322733, 10188965)